Pathway figure: Network map of Elabela signaling pathway in physiological and pathological conditions
Paper: The network map of Elabela signaling pathway in physiological and pathological conditions. Shobha Dagamajalu, et al. J Cell Commun Signal. 2022 Mar;16(1):145-154. PMC8688647, F4
Text mining of the figure suggests these Homo sapiens genes: FOS, AVP, CRH, APLNR, TNF, IL6, IL1B, BAX, BCL2, AKT1, MTOR

Caption: Schematic representation of Elabela-21 mediated receptor dependent signaling mechanism involved in pressor and sympathoexcitatory effects in hypertension, anorexia effect and protection against acute kidney injury (AKI)
